HIP1 (huntingtin interacting protein 1)
Signalling relations curated in SPIKE. Organism: Homo sapiens.

Upstream: MYC inhibits (-) HIP1 by transcription regulation. MYC putative target genes [Zeller 2006, PMID 17093053]
Upstream: HTT regulates (effect not stated) HIP1. Extracted automatically from Kegg XML filespath:hsa05040
Downstream: HIP1 regulates (effect not stated) IFT57. Extracted automatically from Kegg XML filespath:hsa05040
Downstream: HIP1 activates (+) CASP8. Extracted automatically from Kegg XML filespath:hsa05040
Interacts with: CLTCL1 [PMID 11517213]; CLTB (Y2H) [PMID 15533940]; EIF6 (IP) [PMID 16169070]; CLTA (Y2H) [PMID 15533940]; RPS10 (IP) [PMID 16169070]; ITGB3BP (Y2H) [PMID 17145710]; CLTC (Y2H) [PMID 15383276]; PFDN1 (IP) [PMID 16169070]; AP2A1 [PMID 11517213]; HTT (IP) [PMID 15383276, 16713569]